FOXC2: pathway-derived functional interactions
Reactome functional interaction network. Organism: Homo sapiens.

- FOXC2 inhibits (-) and is acted on by [activation, inhibition] EYA1, FGF2, HOXA11, HOXC11, HOXD11, ITGA8, ITGB1, NPNT, OSR1, PAX2, WNT11.
- FOXC2 is acted on by [expression control] CTCF, RAD21, SUZ12.
- FOXC2 is functionally linked, without direction, to [same reaction] FOXC1, ROBO2, SLIT2.